Relations of Homo sapiens CST2 in Comparative Toxicogenomics Database, through Pathway Commons

CST2 is affected by benzo[a]pyrene [PMID 27901495]; bis(2-ethylhexyl) phthalate [PMID 31163220]; dipotassium bis[mu-tartrato(4-)]diantimonate(2-) trihydrate [PMID 28713220]; doxorubicin [PMID 29803840]; lucanthone [PMID 21148553]; silicon dioxide [PMID 25895662]; sodium arsenite [PMID 28713220]; zoledronic acid [PMID 24714768].